Reaction: cis-keto-meroacyl-pks13 = cis-keto-meroacyl-pks13-ks
Not balanced or not checked.
Compounds:
- cis-keto-meroacyl-pks13 (MNXM499516; seedM:cpd28469), C60H115O2*, charge 0, SMILES [*]C(=O)CCCCCCCCCCCCCCCCCCCC1CC1CCCCCCCCCCCCCCCCC(=O)C(C)CCCCCCCCCCCCCCCCCC
- cis-keto-meroacyl-pks13-ks (MNXM499517; seedM:cpd28470)

The same reaction in each source database:
- ModelSEED: cis-keto-meroacyl-pks13 = cis-keto-meroacyl-pks13-ks

Names: cis-keto-meroacyl-transferase; RXN1G-866.c
EC numbers: 2.1.1.-
Source identifiers: ModelSEED rxn26709
MetaNetX MNXR177859
